SDHAP3 (Homo sapiens): relations recorded in Comparative Toxicogenomics Database

SDHAP3 is affected by 2,2',5,5'-tetrachlorobiphenyl [PMID 36804509]; aflatoxin B1 [PMID 27153756]; benzo[a]pyrene [PMID 27901495]; bisphenol A [PMID 31601247, 33670352].